Complex: TGF-beta receptor
Organism: Mus musculus
Source: CORUM 5.0

Subunits:
1. Tgfbr1
2. Tgfbr2